PPP4C: pathway-derived functional interactions
Reactome functional interaction network. Organism: Homo sapiens.

- PPP4C acts on [catalysis] RPA1, RPA2, RPA3.
- PPP4C is functionally linked, without direction, to [same complex] PPP4R2.